glrx3 (ZFIN:ZDB-GENE-041010-22)
GO-CAM causal activity model. Organism: Danio rerio.

Annotated activities:
- glrx3 acts causally upstream of or within hemoglobin metabolic process [PMID 23615448]
- glrx3 acts causally upstream of or within multicellular organismal-level iron ion homeostasis [PMID 23615448]